A compound

## Properties
- Formula: C21H20O10
- Exact mass: 432.1056
- Mol weight: 432.38

## Reactions
- UDP-glucose + Apigenin <=> UDP + this compound (R03574, EC 2.4.1.81)
- UDP-apiose + this compound <=> UDP + Apigenin 7-O-[beta-D-apiosyl-(1->2)-beta-D-glucoside] (R04526, EC 2.4.2.25)
- this compound + Malonyl-CoA <=> Apigenin 7-(6''-malonylglucoside) + CoA (R06821, EC 2.3.1.115)
- this compound + UDP-L-rhamnose <=> Apigenin 7-O-neohesperidoside + UDP (R06826, EC 2.4.1.236)

## Pathways
- Flavone and flavonol biosynthesis (map00944)

## Classification
- Lipids > PK  Polyketides > PK12 Flavonoids > PK1211 Flavones and Flavonols
- Phytochemical compounds > Flavonoids > Flavonoids > Flavones
- Glycosides > O-glycosides > Flavonoid glycosides > Flavones and flavonols
- Dietary phytochemicals [br08012.html] > Flavonoids

The compound described above: Apigenin 7-O-beta-D-glucoside
KEGG compound C04608
Also called: 7-O-beta-D-Glucosyl-5,7,4'-trihydroxyflavone; Apigenin 7-O-glucoside; Apigetrin; 7-(beta-D-Glucopyranosyloxy)-5-hydroxy-2-(4-hydroxyphenyl)-4H-1-benzopyran-4-one; Cosmetin; Cosmosiin

## Cross-references
- CAS: 578-74-5
- PubChem: 7199
- ChEBI: 16778
- LIPIDMAPS: LMPK12110336
- KNApSAcK: C00001017
- NIKKAJI: J22.571A
